CALD1 (caldesmon 1)
Oryctolagus cuniculus, PhosphoSitePlus regulatory sites

Protein type: Actin-binding
UniProt: Q28708

Modified sites with a known effect (1):
- S529 phosphorylation: QSVDKVTsPTKV___ | function: molecular association, regulation; protein conformation | protein binding: HSP27 (induced); TPM1 (disrupted) | PMID 16627824
